Pathway figure: Significantly deregulated networks in NL-20 cells: Cell-to-cell signaling and interaction, connective tissue disorder and developmental disorder induced by Caki-2 cells defined by Ingenuity Pathway Analysis
Paper: Effects of cell-cell crosstalk on gene expression patterns in a cell model of renal cell carcinoma lung metastasis. Katarzyna Kaminska, et al. Int J Oncol. 2018 Mar;52(3):768-786. PMC5807041, F12
Possible Homo sapiens genes, matched automatically to the figure's text: MUC6, ARL10, KAAG1, GRM3, GPR37L1, CHRNA4, CCBE1, TFRC, AGFG2, GMPR, CIDEB, MIR4271, RHOU, FIBIN, WDR26, HAUS8, LBX2, ZNF117
